# (Gal)3 (GalNAc)1 (Glc)1 (Cer)1
KEGG glycan G05954

[Properties]
* Mass: 851.8 (Cer)
* Composition: (Gal)3 (GalNAc)1 (Glc)1 (Cer)1

[Cross-references]
* CCSD
* GlyTouCan: G42471QL
* JCGGDB: JCGG-STR000509
